SLAMF9
Organism: Homo sapiens
Protein name: SLAM family member 9

Ligands in cell-cell communication lists:
1. BPI (Bactericidal permeability-increasing protein): listed by Cellinker (via LIANA), LIANA consensus, NicheNet v2
2. IGSF10 (Immunoglobulin superfamily member 10): listed by Cellinker (via LIANA), LIANA consensus, NicheNet v2
3. EFNB1 (Ephrin-B1): listed by Cellinker (via LIANA), NicheNet v2